Reaction class: C4a-C8y:O4a+*+*-*+C8x+C8y:C1b-C1b
KEGG reaction class RC02907 (atom-type changes at the reaction centre, the different atoms and the matched atoms)

[Substrate-product pairs]
* Glycolaldehyde / Pyridoxine

[Reactions]
* Glycolaldehyde + 2-Oxobutanoate + Alanine <=> Pyridoxine (R05840)

[Pathways]
* Vitamin B6 metabolism (rn00750)
* Metabolic pathways (rn01100)
